Disease: Fibular hypoplasia and complex brachydactyly
KEGG disease H00467
Also called: Du Pan syndrome; Acromesomelic dysplasia 2B
Category: Congenital malformation

Fibular hypoplasia and complex brachydactyly (DuPan syndrome), inherited as an autosomal recessive trait, is characterized by fibula aplasia and severe limb shortening. Affected individuals were reported to be homozygous for a GDF5 missense mutation.

Genes:
  GDF5 (growth differentiation factor 5)

Pathways:
  TGF-beta signaling pathway (hsa04350)
  Cytokine-cytokine receptor interaction (hsa04060)
  Hippo signaling pathway (hsa04390)

Parent group:
  Acromesomelic dysplasia

Classification:
  Human diseases in ICD-11 classification > 20 Developmental anomalies > Multiple developmental anomalies or syndromes > LD26  Syndromes with limb anomalies as a major feature

Cross-references:
  ICD-11: LD26
  MeSH: C537931
  OMIM: 228900

References:
  Savarirayan R et al. Broad phenotypic spectrum caused by an identical heterozygous CDMP-1 mutation in three unrelated families. Am J Med Genet A 117A:136-42 (2003) doi:10.1002/ajmg.a.10924
  Faiyaz-Ul-Haque M et al. Mutation in the cartilage-derived morphogenetic protein-1 (CDMP1) gene in a kindred affected with fibular hypoplasia and complex brachydactyly (DuPan syndrome). Clin Genet 61:454-8 (2002) doi:10.1034/j.1399-0004.2002.610610.x
